Formaldehyde degradation in Paracoccus denitrificans

Class: One-carbon metabolism

Sub-pathway: formate from formaldehyde (glutathione route)
Step 1 of 3: Glutathione-dependent formaldehyde-activating enzyme, gene gfa, UniProt Q51669, EC 4.4.1.22
  S-(hydroxymethyl)glutathione = glutathione + formaldehyde [RHEA:22488]
  Cofactors: Zn(2+)
